Subunit: NFIL3
Organism: Homo sapiens

Complexes listed under this subunit:
- NFIL3 x2 [PDB; PDB:8k86, PDB:8k89, PDB:8k8a]